An enzyme

Reaction
- 2-aryl-2-methylmalonate = 2-arylpropanoate + CO2

Reactions in KEGG
- 2-Aryl-2-methylmalonate <=> 2-Arylpropionate + CO2 (R05173)

Substrates
- 2-aryl-2-methylmalonate

Products
- 2-arylpropanoate; CO2

Name of this enzyme: arylmalonate decarboxylase
EC 4.1.1.76
Class: Lyases > Carbon-carbon lyases > Carboxy-lyases
Systematic name: 2-aryl-2-methylmalonate carboxy-lyase (2-arylpropanoate-forming)
Also called: AMDASE; 2-aryl-2-methylmalonate carboxy-lyase; 2-aryl-2-methylmalonate carboxy-lyase (2-arylpropionate-forming)

Orthologs
- arylmalonate decarboxylase (K06033)

History
- EC 4.1.1.76 created 1999

References
- Miyamoto K and Ohta H. Cloning and heterologous expression of a novel arylmalonate decarboxylase gene from Alcaligenes bronchisepticus KU 1201. Appl Microbiol Biotechnol 38:234-8 (1992) PMID:1369144
